ENAH: pathway-derived functional interactions
Reactome functional interaction network. Organism: Homo sapiens.

- ENAH is acted on by [activation] CDH1, CTNNA1, CTNNB1, CTNND1, ROCK1.
- ENAH is functionally linked, without direction, to [same complex, shared input] BAIAP2, CDC42, FYB1, LCP2, ROBO1, SLIT2.